Compound: Vulpecholate
KEGG compound C17650
Also called: Vulpecholic acid; 1alpha,3alpha,7alpha-Trihydroxy-5beta-cholan-24-oic acid

Properties:
  Formula: C24H40O5
  Exact mass: 408.2876
  Mol weight: 408.5714

Pathways:
  Secondary bile acid biosynthesis (map00121)

Classification:
  Lipids > ST  Sterol lipids > ST04 Bile acids and derivatives > ST0401 C24 bile acids, alcohols, and derivatives

Cross-references:
  CAS: 107368-95-6
  PubChem: 96023993
  ChEBI: 81245
  LIPIDMAPS: LMST04010057
